MNXR199704: sn-2 palmitoyl-lipid 9-desaturase

Reaction: a 1-acyl-2-oleoyl-[glycerolipid] (MNXM1562580) + 2 an oxidized ferredoxin [iron-sulfur] cluster (MNXM178) + 2 H2O (WATER) = a 1-acyl 2-stearoyl-[glycerolipid] (MNXM1562581) + 2 a reduced ferredoxin [iron-sulfur] cluster (MNXM169) + 2 H(+) (MNXM1) + O2 (MNXM735438)
Mass and charge balanced.
Compounds:
- a 1-acyl-2-oleoyl-[glycerolipid] (MNXM1562580; metacycM:1-acyl-2-oleoyl-glycerolipids), C22H38O5*2, charge 0, SMILES [*]OC[C@@H](COC([*])=O)OC(=O)CCCCCCC/C=C\CCCCCCCC
- an oxidized ferredoxin [iron-sulfur] cluster (MNXM178; metacycM:Oxidized-ferredoxins), Fe2S2*8, charge 2, SMILES [*][*][Fe+3]1([*][*])[S-2][Fe+3]([*][*])([*][*])[S-2]1
- H2O (WATER; mnx:WATER), H2O, charge 0, SMILES [H]O[H]
- a 1-acyl 2-stearoyl-[glycerolipid] (MNXM1562581; metacycM:1-acyl-2-stearoyl-glycerolipids), C22H40O5*2, charge 0, SMILES [*]OC[C@@H](COC([*])=O)OC(=O)CCCCCCCCCCCCCCCCC
- a reduced ferredoxin [iron-sulfur] cluster (MNXM169; metacycM:Reduced-ferredoxins), Fe2S2*8, charge 1, SMILES [*][*][Fe+2]1([*][*])[S-2][Fe+3]([*][*])([*][*])[S-2]1
- H(+) (MNXM1; mnx:PROTON), H, charge 1, SMILES [H+]
- O2 (MNXM735438; chebi:15379), O2, charge 0, SMILES O=O
EC numbers: 1.14.19.27 (sn-2 palmitoyl-lipid 9-desaturase)

The same reaction in each source database:
- MetaCyc RXN-23002: a 1-acyl 2-stearoyl-[glycerolipid] + 2 a reduced ferredoxin [iron-sulfur] cluster + dioxygen + 2 H+ => a 1-acyl-2-oleoyl-[glycerolipid] + 2 an oxidized ferredoxin [iron-sulfur] cluster + 2 H2O
